Text mining of the figure suggests these Homo sapiens genes: MEF2D, ETV1, ATF6, RFX4, POU3F1, FOXP2, SP4, LMO3, DMRT1, ZNF410, TAL1, TFDP2

Caption: Activation of the ATF6 pathway in the unfolded protein response (UPR). When unfolded or misfolded proteins accumulates within the ER lumen, ATF6, a transmembrane protein, is activated and translocated to the Golgi apparatus. There, sequential cleavage by site-1 protease (S1P) and site-2 protease (S2P) releases the active cytosolic domain, ATF6 (P50). This active transcription factor translocates to the nucleus and regulates the expression of secondary transcription factors (TFs). These secondary TFs can be grouped based on their primary roles: (i) neurodevelopment (SP4, RFX4, LM03, FOXP2, POU3F1); (ii) cell differentiation (NF1A, MEF2D, ETV1); (iii) gonadogenesis (DMRT1); (iv) hematopoiesis (ZNF410, TAL1, TFDP2); and (v) immune system (MEF2D)
Paper: Expanding the landscape of the unfolded protein response: The roles of secondary transcription factors in development and disease. Miguel Angel Jiménez-Beltrán, et al. Cell Stress Chaperones. 2026 Feb;31(1). PMC12804389, F3
Pathway figure: Activation of the ATF6 pathway in the unfolded protein response (UPR)
